Dimethoate
Apis mellifera, Comparative Toxicogenomics Database, MeSH D004117

Effects on cell and tissue processes:
- Dimethoate affects host-mediated regulation of intestinal microbiota composition, in Intestines (PMID 30954834)
- Dimethoate results in increased negative regulation of eating behavior (PMID 30954834)
